Pharmacological Effects of Grifolin: Focusing on Anticancer Mechanisms
Pharmacological Effects of Grifolin: Focusing on Anticancer Mechanisms. Abdelhakim Bouyahya, et al. Molecules. 2022 Jan;27(1):284. PMC8746472, F3

Anticancer mechanisms of grifolin. Grifolin can mediate its anticancer actions through three fundamental mechanisms. (1) Grifolin can induce an increase of Bax and a decrease of Bcl2 in Mitochondria which exhibit a release of cytochrome C and an eventual increase of caspase 3 cleave PAPR proteins, thus inducing intrinsic apoptotic action. (2) Grifolin can inhibit the ERK1/2 pathway and increase the expression of DNMT1, which plays a key role in maintaining of cell memory with inhibiting cell proliferation. (3) Grifolin can induce senescence of cancerous cells through cell cycle arrest (via inhibiting inhibition CDK4, cyclin E, and cyclin D1 regulator proteins) and a decrease of RB phosphorylation. Abbreviations: DNMT1, DNA Methyltransferase 1; ERK1/2, extracellular signal-regulated kinases 1 and 2; Bcl, B cell lymphoma; Bax, BCL2-associated X protein; RB, retinoblastoma protein; PARP, poly (ADP-ribose) polymerase; CDK, cyclin-dependent kinase.

Text mining of the figure suggests these Homo sapiens genes: BCL2, BAX, DNMT1, CDK4
Text mining of the figure suggests these Mus musculus genes: Bcl2, Bax, Dnmt1, oh, Cdk4
